MNXR195318: SARS coronavirus main proteinase

Reaction: (Ala-Arg-Leu-Gln-NH) (MNXM1137602) + (Ala-Arg-Leu-Gln-NH)-Rhodamine (MNXM1137603) = (Ala-Arg-Leu-Gln-NH)2-Rhodamine (MNXM1137604) + H2O (WATER)
Not balanced or not checked.
Compounds:
- (Ala-Arg-Leu-Gln-NH) (MNXM1137602; sabiorkM:32528)
- (Ala-Arg-Leu-Gln-NH)-Rhodamine (MNXM1137603; sabiorkM:32529)
- (Ala-Arg-Leu-Gln-NH)2-Rhodamine (MNXM1137604; sabiorkM:32530)
- H2O (WATER; mnx:WATER), H2O, charge 0, SMILES [H]O[H]
EC numbers: 3.4.22.69 (SARS coronavirus main proteinase)

The same reaction in each source database:
- SABIO-RK 15962: H2O + (Ala-Arg-Leu-Gln-NH)2-Rhodamine = (Ala-Arg-Leu-Gln-NH) + (Ala-Arg-Leu-Gln-NH)-Rhodamine
